tRNA charging

Organisms with evidence: Escherichia coli K-12 substr. MG1655
Source: MetaCyc
The source copy stores no step order; order and directions below are inferred from shared metabolites.

Steps:
1. a tRNAArg + L-arginine + ATP => an L-arginyl-[tRNAArg] + diphosphate + AMP (EC 6.1.1.19; ARGININE--TRNA-LIGASE-RXN)
   enzyme: arginine—tRNA ligase [Escherichia coli], encoded by argS (b1876); cofactors: Mg2+; inhibited by L-canavanine (competitive), AMP (noncompetitive), diphosphate (noncompetitive), L-homoarginine (competitive); located in cytosol
2. a tRNACys + L-cysteine + ATP => an L-cysteinyl-[tRNACys] + diphosphate + AMP (EC 6.1.1.16; CYSTEINE--TRNA-LIGASE-RXN)
   enzyme: cysteine—tRNA ligase [Escherichia coli], encoded by cysS (b0526); cofactors: Zn2+; located in cytosol
3. a tRNAGln + L-glutamine + ATP => an L-glutaminyl-[tRNAGln] + diphosphate + AMP (EC 6.1.1.18; GLUTAMINE--TRNA-LIGASE-RXN)
   enzyme: glutaminyl-tRNA synthetase [Deinococcus radiodurans], encoded by glnS (DR_2611)
   enzyme: glutamine—tRNA ligase [Escherichia coli], encoded by glnS (b0680); inhibited by glutaminyl-β-ketophosphonate-adenosine (competitive); located in cytosol
4. a tRNAglu + L-glutamate + ATP => an L-glutamyl-[tRNAGlu] + diphosphate + AMP (EC 6.1.1.17; GLURS-RXN)
   enzyme: glutamyl-tRNAGlu synthetase [Bacillus subtilis], encoded by gltX (BSU00920)
   enzyme: glutamate—tRNA ligase [Escherichia coli], encoded by gltX (b2400); cofactors: Mg2+, Zn2+; inhibited by glutamyl-β-ketophosphonate-adenosine (competitive), 5'-O-[N-(L-glutamyl)-sulfamoyl] adenosine (competitive); located in cytosol
   enzyme: glutamyl-tRNAGlu synthetase, gene not recorded (protein Glutamyl-tRNAGlx synthetase)
   enzyme: glutamate-tRNA ligase [Deinococcus radiodurans], encoded by gltX
5. a tRNAIle + L-isoleucine + ATP => an L-isoleucyl-[tRNAIle] + diphosphate + AMP (EC 6.1.1.5; ISOLEUCINE--TRNA-LIGASE-RXN)
   enzyme: isoleucine—tRNA ligase [Escherichia coli], encoded by ileS (b0026); cofactors: Zn2+; inhibited by isoleucine tetrazole, 2-iodo-L-isoleucine-NHSO2-AMP, pseudomonate A; located in cytosol
6. a tRNALeu + L-leucine + ATP => an L-leucyl-[tRNALeu] + diphosphate + AMP (EC 6.1.1.4; LEUCINE--TRNA-LIGASE-RXN)
   enzyme: leucine—tRNA ligase [Escherichia coli], encoded by leuS (b0642); located in cytosol
7. a tRNAVal + L-valine + ATP => an L-valyl-[tRNAVal] + diphosphate + AMP (EC 6.1.1.9; VALINE--TRNA-LIGASE-RXN)
   enzyme: valine—tRNA ligase [Escherichia coli], encoded by valS (b4258); cofactors: Mg2+; located in cytosol
8. a tRNAAla + L-alanine + ATP => an L-alanyl-[tRNAAla] + diphosphate + AMP (EC 6.1.1.7; ALANINE--TRNA-LIGASE-RXN)
   enzyme: alanine—tRNA ligase [Escherichia coli], encoded by alaS (b2697); cofactors: Zn2+; inhibited by o-phenanthroline; located in cytosol
9. tRNAAsn + L-asparagine + ATP => an L-asparaginyl-[tRNAAsn] + diphosphate + AMP (EC 6.1.1.22; ASPARAGINE--TRNA-LIGASE-RXN)
   enzyme: asparaginyl-tRNA synthetase, gene not recorded (protein asparaginyl-tRNA synthetase subunit)
   enzyme: asparagine—tRNA ligase [Escherichia coli], encoded by asnS (b0930); located in cytosol
   enzyme: asparaginyl-tRNA synthetase [Deinococcus radiodurans], encoded by asnS
10. tRNAasp + L-aspartate + ATP => an L-aspartyl-[tRNAasp] + diphosphate + AMP (EC 6.1.1.23, 6.1.1.12; ASPARTATE--TRNA-LIGASE-RXN)
   enzyme: aspartyl-tRNAAsp synthetase [Deinococcus radiodurans], encoded by aspS2 (DR_1055)
   enzyme: aspartate—tRNA ligase [Escherichia coli], encoded by aspS (b1866); inhibited by 5'-O-[N-(L-aspartyl)sulfamoyl]adenosine (competitive), aspartyl-phosphonate-adenosine, (L-aspartyl)adenylate; located in cytosol
   enzyme: aspartyl-tRNA synthetase [Deinococcus radiodurans], encoded by aspS1 (DR_1347)
11. a tRNATyr + L-tyrosine + ATP => an L-tyrosyl-[tRNATyr] + diphosphate + AMP (EC 6.1.1.1; TYROSINE--TRNA-LIGASE-RXN)
   enzyme: tyrosine—tRNA ligase [Escherichia coli], encoded by tyrS (b1637); inhibited by dATP; located in cytosol
12. L-tryptophan + a tRNATrp + ATP => AMP + diphosphate + an L-tryptophanyl-[tRNATrp] (EC 6.1.1.2; TRYPTOPHAN--TRNA-LIGASE-RXN)
   enzyme: tryptophan—tRNA ligase [Escherichia coli], encoded by trpS (b3384); cofactors: Mg2+; inhibited by L-tryptophanhydroxamate (competitive), indolmycin (competitive); located in cytosol
13. a tRNAThr + L-threonine + ATP => an L-threonyl-[tRNAThr] + diphosphate + AMP (EC 6.1.1.3; THREONINE--TRNA-LIGASE-RXN)
   enzyme: threonine—tRNA ligase [Escherichia coli], encoded by thrS (b1719); cofactors: Zn2+; inhibited by borrelidin (noncompetitive); located in cytosol
14. a tRNAser + L-serine + ATP => an L-seryl-[tRNAser] + diphosphate + AMP (EC 6.1.1.11; SERINE--TRNA-LIGASE-RXN)
   enzyme: seryl-tRNAser synthetase [Methanococcus maripaludis], encoded by serS (MMP0879)
   enzyme: L-serine:tRNASer ligase (AMP-forming) [Escherichia coli], encoded by serS (b0893); cofactors: Mg2+; inhibited by serine methyl ester (competitive), serine hydroxamate (competitive), serinamide (competitive); located in cytosol
15. a tRNAPro + L-proline + ATP => an L-prolyl-[tRNAPro] + diphosphate + AMP (EC 6.1.1.15; PROLINE--TRNA-LIGASE-RXN)
   enzyme: proline—tRNA ligase [Escherichia coli], encoded by proS (b0194); located in cytosol
16. a tRNAPhe + L-phenylalanine + ATP => an L-phenylalanyl-[tRNAPhe] + diphosphate + AMP (EC 6.1.1.20; PHENYLALANINE--TRNA-LIGASE-RXN)
   enzyme: phenylalanine—tRNA ligase [Escherichia coli], encoded by pheS (b1714) + pheT (b1713); cofactors: Mg2+; inhibited by benzyl alcohol (competitive), L-phenylalaninol (competitive), 3-phenylpropanoate (competitive), Zn2+, 2-phenylacetamidine (competitive), N-benzylbenzamidine (competitive), phenyl-thiazolylurea-sulfonamides (competitive), benzylguanidine (competitive); located in cytosol
17. elongator tRNAMet + L-methionine + ATP => an L-methionyl-[elongator tRNAMet] + diphosphate + AMP (EC 6.1.1.10; METHIONINE--TRNA-LIGASE-RXN)
   enzyme: methionine—tRNA ligase [Escherichia coli], encoded by metG (b2114); cofactors: Mg2+, Zn2+; located in cytosol
18. L-lysine + a tRNALys + ATP => an L-lysyl-[tRNALys] + diphosphate + AMP (EC 6.1.1.6; LYSINE--TRNA-LIGASE-RXN)
   enzyme: lysine—tRNA ligase [Escherichia coli], encoded by lysU (b4129); cofactors: Mg2+; inhibited by Zn2+, cadaverine (competitive); located in cytosol
   enzyme: lysine—tRNA ligase [Escherichia coli], encoded by lysS (b2890); inhibited by cadaverine (competitive), Zn2+; located in cytosol
19. a tRNAHis + L-histidine + ATP => an L-histidyl-[tRNAHis] + diphosphate + AMP (EC 6.1.1.21; HISTIDINE--TRNA-LIGASE-RXN)
   enzyme: histidine—tRNA ligase [Escherichia coli], encoded by hisS (b2514); cofactors: Mg2+; inhibited by histidinol (competitive); located in cytosol
20. a tRNAGly + glycine + ATP => a glycyl-[tRNAGly] + diphosphate + AMP (EC 6.1.1.14; GLYCINE--TRNA-LIGASE-RXN)
   enzyme: glycine—tRNA ligase [Escherichia coli], encoded by glyS (b3559) + glyQ (b3560); located in cytosol
21. initiator tRNAMet + L-methionine + ATP => an L-methionyl-[initiator tRNAMet] + diphosphate + AMP (EC 6.1.1.10; RXN-16165)
   enzyme: methionine—tRNA ligase [Escherichia coli], encoded by metG (b2114); cofactors: Mg2+, Zn2+; inhibited by adenosine; located in cytosol

Genes (25): argS, cysS, glnS, gltX, ileS, leuS, valS, alaS, asnS, aspS2, aspS, aspS1, tyrS, trpS, thrS, serS, proS, pheS, pheT, metG, lysU, lysS, hisS, glyS, glyQ

Identifier: TRNA-CHARGING-PWY
Pathway class: Aminoacyl-tRNA Charging; Metabolic Clusters
Expected taxonomic range: Eukaryota; Bacteria; Archaea
References: PMID 24936059, 12130657, 16054140, 16427818, 17889423, 8797857, 10572925, 342244, 22831759, 3881255, 776674, 2693216, 2009959, 1425658, 4551738, 11237602, 11686711, 9480772, 16606699, 1097064

Summary:
This pathway groups together all Escherichia coli tRNA charging reactions.
